Casini2022 - Methanothermobacter marburgensis Marburg (BioModels MODEL2211290003): Amino Acids (Lysine)
Organism: Methanothermobacter marburgensis str. Marburg
7 reactions and 5 genes.

1. DapA: 4-hydroxy-tetrahydrodipicolinate synthase (H4THDPS), EC 4.3.3.7
   L-Aspartate 4-semialdehyde + Pyruvate <=> Intracellular proton, H+_c + H2O + (2S,4S)-4-Hydroxy-2,3,4,5-tetrahydrodipicolinate  (cytosol)
   Genes: ISG34_05885
   KEGG R10147

2. DapB: 4-hydroxy-tetrahydrodipicolinate reductase (H4THDPR), EC 1.17.1.8
   Intracellular proton, H+_c + NADPH + (2S,4S)-4-Hydroxy-2,3,4,5-tetrahydrodipicolinate => H2O + NADP+, coenzyme II + L-2,3,4,5-tetrahydrodipicolinate, 2,3,4,5-Tetrahydrodipicolinate  (cytosol)
   Genes: ISG34_05880
   KEGG R04199

3. DapL: LL-diaminopimelate aminotransferase (LDAPAT), EC 2.6.1.83
   L-Glutamate + Intracellular proton, H+_c + H2O + L-2,3,4,5-tetrahydrodipicolinate, 2,3,4,5-Tetrahydrodipicolinate => LL-2,6-Diaminoheptanedioate + 2-Oxoglutarate  (cytosol)
   Genes: ISG34_02705
   KEGG R07613

4. DapF: Diaminopimelate epimerase (DAPE), EC 5.1.1.7
   LL-2,6-Diaminoheptanedioate <=> Meso-2,6-Diaminoheptanedioate, meso-2,6-Diaminopimelate  (cytosol)
   Genes: ISG34_08470
   KEGG R02735

5. LysA: Diaminopimelate decarboxylase (DAPDC), EC 4.1.1.20
   Meso-2,6-Diaminoheptanedioate, meso-2,6-Diaminopimelate + Intracellular proton, H+_c <=> CO2 + L-Lysine, 2,6-Diaminohexanoic acid  (cytosol)
   Genes: ISG34_08475
   KEGG R00451

6. DapB: 4-hydroxy-tetrahydrodipicolinate reductase (H4THDPR2), EC 1.17.1.8
   Intracellular proton, H+_c + NADH + (2S,4S)-4-Hydroxy-2,3,4,5-tetrahydrodipicolinate => H2O + NAD+ + L-2,3,4,5-tetrahydrodipicolinate, 2,3,4,5-Tetrahydrodipicolinate  (cytosol)
   Genes: ISG34_05880
   KEGG R04198

7. spontaneous  formation Tetrahydrodipicolinate from L-2-Amino-6-oxopimelate (THDPS), EC 2.3.1.117
   L-2-Amino-6-oxoheptanedioate, L-2-Amino-6-oxopimelate => L-2,3,4,5-tetrahydrodipicolinate, 2,3,4,5-Tetrahydrodipicolinate + H2O + Intracellular proton, H+_c  (cytosol)
   KEGG R04336

Genes: ISG34_05885, ISG34_05880, ISG34_02705, ISG34_08470, ISG34_08475